SMO homodimer
Homo sapiens, CORUM

The smoothened (SMO) receptor, a key signal transducer in the hedgehog signalling pathway, is responsible for the maintenance of normal embryonic development and is implicated in carcinogenesis (PMID: 23636324).

Functions: G protein-coupled receptor signaling pathway; smoothened signaling pathway
Disease: In acute myeloid leukemia (AML), components of the Hedgehog (Hh) signaling pathway, such as Smoothened (SMO), have been implicated in the development, maintenance, and expansion of leukemic stem cells (LSC), as well as sensitization to chemotherapy and the development of drug resistance in AML (PMID: 34661144).
Drugs: Sonidegib, glasdegib, and vismodegib are SMO inhibitors (PMID: 34661144).
Cell line: in vitro
Purification: x-ray crystallography
Reference: PMID 23636324

Subunits (1):
- SMO (smoothened, frizzled class receptor): Protein smoothened
